Dihydrolipoamide dehydrogenase
KEGG network element N01616, Homo sapiens
Type: Reference

Definition
Dihydrolipoyl-E2 -- DLD -> Lipoyl-E2

Steps
(1) Dihydrolipoyl-E2 (Enzyme N6-(dihydrolipoyl)lysine) is converted or moved to Lipoyl-E2 (Enzyme N6-(lipoyl)lysine) by DLD.

Metabolites
* [E2 protein] N6-(dihydrolipoyl)lysine (C15973)
* [E2 protein] N6-(lipoyl)lysine (C15972)

Genes
* DLD; dihydrolipoamide dehydrogenase (GeneID 1738)

Network maps
* Citrate cycle and pyruvate metabolism (nt06031)
* Valine, leucine and isoleucine degradation (nt06024)
* Lipoic acid metabolism (nt06032)

Pathways
* Citrate cycle (TCA cycle) (hsa00020)
* Pyruvate metabolism (hsa00620)
